Cell type: Root epidermis, tissue not stated
Species: Oryza sativa
Database: GreenCells
Tissue: tissue not stated

Published markers (8):
- LOC_Os06g38960: -; PCMDB
- LOC_Os03g25280: -; PCMDB
- LOC_Os03g05290: -; PCMDB
- LOC_Os07g43670: -; PCMDB
- LOC_Os03g61470: -; PCMDB
- LOC_Os03g12290: -; PCMDB
- LOC_Os05g04450: -; PCMDB
- LOC_Os02g15700: -; PCMDB
